Tmod4: innate immunity interactions
Curated in InnateDB. Organism: Mus musculus.

- Whsc1l1 interacts with Tmod4 (transcriptional regulation; Tmod4 dna). chromatin immunoprecipitation array, CD4-positive helper T cell, PMID 19710469